One subsystem of iECIAI1_1343, a genome-scale metabolic model of Escherichia coli IAI1: 1 reaction and 4 genes.
The model file names no subsystems; reactions are grouped by the subsystem or pathway that their identifiers have in BiGG, VMH, KEGG or MetaCyc, so a group may be only a fragment of its pathway.

- Hydrogen peroxide + Reduced thioredoxin => 2 H2O + Oxidized thioredoxin in the cytosol. Hydrogen peroxide reductase (thioredoxin) (EC 1.11.1.15, 1.11.1.16), encoded by (bcp [ECIAI1_2531] and trxA [ECIAI1_3967]) or (bcp [ECIAI1_2531] and trxC [ECIAI1_2700]) or btuE [ECIAI1_1766].

Subsystem: Cofactor and Prosthetic Group Metabolism